EC 3.1.1.90: all-trans-retinyl ester 13-cis isomerohydrolase (BRENDA)

Takahashi, Y.; Moiseyev, G.; Chen, Y.; Farjo, K.; Nikolaeva, O.; Ma, J.X. An enzymatic mechanism for generating the precursor of endogenous 13-cis retinoic acid in the brain (2011), FEBS J., 278, 973-987.
Organisms: Danio rerio
Substrates and products: all-trans retinyl ester + H2O -> 13-cis retinol + ?
Metals and ions: Fe2+ (dependent on)
Inhibitors (-): bipyridine (complete inhibition at 1 mM)
KM: 0.0026 mM for all-trans retinyl ester (pH and temperature not specified in the publication)
kcat: 0.00044 s-1 for all-trans retinyl ester (pH and temperature not specified in the publication)
Function: physiological function (the enzyme plays a key role in the generation of 13-cis retinoic acid, as well as in the modulation of neuronal functions in the brain)
Localisation: membrane
Source tissue: brain (high expression); eye (low expression)
Subunits: x * 61000, recombinant enzyme, SDS-PAGE
Molecular weight: 61000 Da (x * 61000, recombinant enzyme, SDS-PAGE)
Cloning: expressed in 293A-LRAT and 293T
Purification: Ni-NTA column chromatography
Names used: 13-cis isomerohydrolase; 13-cis retinoid-specific isomerohydrolase; 13cIMH

Takahashi, Y.; Moiseyev, G.; Nikolaeva, O.; Ma, J.X. Identification of the key residues determining the product specificity of isomerohydrolase (2012), Biochemistry, 51, 4217-4225.
Organisms: Danio rerio
Natural substrates and products: an all-trans-retinyl ester + H2O -> 13-cis-retinol + a fatty acid (the enzyme generates exclusively 13-cis-retinol)
Substrates and products: all-trans retinyl ester + H2O -> 13-cis retinol + ? (13cIMH generates exclusively 13-cis retinol); all-trans retinyl ester + H2O -> 11-cis retinol + ? (RPE65c generates predominatly 11-cis retinol and only little 13-cis retinol); an all-trans-retinyl ester + H2O -> 13-cis-retinol + a fatty acid (the enzyme generates exclusively 13-cis-retinol, no formation of 11-cis-retinol)
Function: evolution (it is likely that the two novel homologues of RPE65 (13cIMH and RPE65c, EC 3.1.1.90 and EC 3.1.1.64, respectively) are generated through gene duplication after the separation of fish RPE65 from the ancestral RPE65, because they exhibit an extremely high level of sequence identity (97%) and are located in the same chromosome, but on a different chromosome from RPE65); key residues determining the isomerization product specificity of the enzyme are Tyr58, Phe103, and Leu133
Source tissue: brain
Variants: F103L (in terms of isomerization specificity mutant shows a substantially increases level of production of 13-cis retinol); K222M (in terms of isomerization specificity mutant only slightly increases level of production of 13-cis retinol); L103F (site-directed mutagenesis, site-directed mutagenesis, the mutation reverses the enzyme isomerization product specificity from formation of 13-cis-retinol to 11-cis-retinol, product of EC 3.1.1.64. Formation of 62.5% 13-cis-retinol and 37.5% 11-cis-retinol); L103F (in terms of isomerization specificity mutant shows a highly reduced level of 13-cis retinol while increasing the level of 11-cis-retinol (compared to wild-tpye)); L133S (in terms of isomerization specificity mutant shows a substantially increases level of production of 13-cis retinol); M222K (site-directed mutagenesis, the mutation does not affect the enzyme isomerization product specificity of the enzyme); M222K (in terms of isomerization specificity mutant shows no effect and generates exclusively 13-cis-retinol similar to wild-type); N58Y (site-directed mutagenesis, the mutation completely reverses the enzyme isomerization product specificity from formation of 13-cis-retinol to 11-cis-retinol, product of EC 3.1.1.64. Formation of 28.7% 13-cis-retinol and 71.3% 11-cis-retinol); N58Y (in terms of isomerization specificity mutant shows a highly reduced level of 13-cis retinol while increasing the level of 11-cis-retinol (compared to wild-tpye)); N58Y/L103F (site-directed mutagenesis, the mutation does not affect the enzyme isomerization product specificity of the enzyme); N58Y/L103F (N58Y/L103F double mutant shows a product specificity identical to that of wild-type 13cIMH); S133L (site-directed mutagenesis, site-directed mutagenesis, the mutation reverses the enzyme isomerization product specificity from formation of 13-cis-retinol to 11-cis-retinol, product of EC 3.1.1.64. Formation of 94.4% 13-cis-retinol and 5.6% 11-cis-retinol); S133L (in terms of isomerization specificity mutant shows only a slightly reduced level of 13-cis retinol while increasing the level of 11-cis-retinol (compared to wild-tpye)); Y58N (in terms of isomerization specificity mutant generates exclusively 13-cis retinol); Y58N/F103L (double mutant generates predominantly 11-cis retinol)
Cloning: expressed in HEK-293A cells; expression of wild-type enzyme and mutants in HEK-293A cells
Names used: 13-cis-isomerohydrolase; 13-cis-specific isomerohydrolase; 13cIMH; isomerohydrolase; RPE65b (formerly); RPE65c

Chander, P.; Gentleman, S.; Poliakov, E.; Redmond, T. Aromatic residues in the substrate cleft of RPE65 protein govern retinol isomerization and modulate its progression (2012), J. Biol. Chem., 287, 30552-30559.
Organisms: Mus musculus
Substrates and products: all-trans retinyl ester + H2O -> 13-cis retinol + ?; all-trans retinyl ester + H2O -> 11-cis retinol + ?
Variants: F103I (mutant produces reduced amounts of 13-cis-retinol and reduced production of 11-cis-retinol compared to wild-type); F103L (mutant produces increased amounts of 13-cis-retinol but reduced production of 11-cis-retinol compared to wild-type); F103W (mutant produces reduced amounts of 13-cis-retinol and reduced production of 11-cis-retinol compared to wild-type); F103Y (mutant produces reduced amounts of 13-cis-retinol and reduced production of 11-cis-retinol compared to wild-type); F312L (mutant shows severly impaired enzymatic activity); F312W (mutant shows severly impaired enzymatic activity); F312Y (mutant shows severly impaired enzymatic activity); F418A (mutant shows severly impaired enzymatic activity); F418L (mutant shows severly impaired enzymatic activity); F418W (mutant shows severly impaired enzymatic activity); F418Y (mutant shows severly impaired enzymatic activity); F526A (mutant shows a increased production level of 13-cis-retinol compared to wild-type); F526L (mutant shows a decreased production level of 11-cis-retinol compared to wild-type); F526W (mutant shows a decreased production level of 11-cis-retinol compared to wild-type); F526Y (mutant shows a decreased production level of 11-cis-retinol compared to wild-type); F61A (mutant shows severly impaired enzymatic activity); F61L (mutant shows severly impaired enzymatic activity); F61W (mutant shows severly impaired enzymatic activity); F61Y (mutant shows severly impaired enzymatic activity); Y338A (mutant produces increased amounts of 13-cis-retinol but reduced production of 11-cis-retinol compared to wild-type); Y338F (mutant produces similar amounts of 13-cis-retinol but reduced production of 11-cis-retinol compared to wild-type); Y338L (mutant produces similar amounts of 13-cis-retinol but reduced production of 11-cis-retinol compared to wild-type); Y338W (mutant produces similar amounts of 13-cis-retinol but reduced production of 11-cis-retinol compared to wild-type)
Names used: Rpe65